L-leucine degradation in Pongo abelii (Sumatran orangutan) (Pongo pygmaeus abelii)

Class: Amino-acid degradation

Sub-pathway: (S)-3-hydroxy-3-methylglutaryl-CoA from 3-isovaleryl-CoA
Step 1 of 3: Isovaleryl-CoA dehydrogenase, mitochondrial, gene IVD, UniProt Q5RBD5, EC 1.3.8.4, 1.3.8.1
  3-methylbutanoyl-CoA + oxidized [electron-transfer flavoprotein] + H(+) = 3-methylbut-2-enoyl-CoA + reduced [electron-transfer flavoprotein] [RHEA:12276]
  a short-chain 2,3-saturated fatty acyl-CoA + oxidized [electron-transfer flavoprotein] + H(+) => a short-chain (2E)-enoyl-CoA + reduced [electron-transfer flavoprotein] [RHEA:47196]
  butanoyl-CoA + oxidized [electron-transfer flavoprotein] + H(+) => (2E)-butenoyl-CoA + reduced [electron-transfer flavoprotein] [RHEA:24004]
  pentanoyl-CoA + oxidized [electron-transfer flavoprotein] + H(+) => (2E)-pentenoyl-CoA + reduced [electron-transfer flavoprotein] [RHEA:43456]
  hexanoyl-CoA + oxidized [electron-transfer flavoprotein] + H(+) => (2E)-hexenoyl-CoA + reduced [electron-transfer flavoprotein] [RHEA:43464]
  Cofactors: FAD
  Location: Mitochondrion matrix
  Function: A mitochondrial matrix enzyme that catalyzes the third step in leucine catabolism, where isovaleryl-CoA (3-methylbutanoyl-CoA) is metabolized to 3-methylbut-2-enoyl-CoA. To a lesser extent, it also participates in the first step in fatty acid beta-oxidation, in which it catalyzes the proR-proR stereospecific alpha,beta-dehydrogenation of other saturated short-chain acyl-CoA thioesters such as pentanoyl-CoA, hexanoyl-CoA and butanoyl-CoA, using the electron transfer flavoprotein (ETF) as their physiologic electron acceptor.
